Inhibition of thyroid peroxidase leading to follicular cell adenomas and carcinomas (in rat and mouse)
Adverse outcome pathway 119, AOP-Wiki. Short name: Thyroid peroxidase- follicular adenoma/carcinoma

Abstract:
This putative adverse outcome pathway (AOP) outlines potential key events leading to a tumor outcome in standard carcinogenicity models. This information is based largely on modes of action described previously in cited literature sources and is intended as a resource template for AOP development and data organization. Presentation in this Wiki does not indicate EPA acceptance of a particular pathway for a given reference agent, only that the information has been proposed in some manner. In addition, this putative AOP relates to the model species indicated and does not directly address issues of human relevance.

Events in order:
1. Molecular initiating event: Thyroperoxidase, Inhibition [molecular level]
2. Key event: Thyroid hormone synthesis, Decreased [cellular level]
3. Key event: Thyroxine (T4) in serum, Decreased [tissue level]
4. Key event: Increased, Thyroid-stimulating hormone (TSH) [tissue level]
5. Key event: Increase, Hypertrophy and proliferation (follicular cell) [cellular level]
6. Key event: Increase, Hyperplasia (follicular cells) [cellular level]
7. Adverse outcome: Increase, Adenomas/carcinomas (follicular cell) [tissue level]

Causal links:
- Thyroperoxidase, Inhibition leads to Thyroid hormone synthesis, Decreased (adjacent)
- Thyroid hormone synthesis, Decreased leads to Thyroxine (T4) in serum, Decreased (adjacent)
- Thyroxine (T4) in serum, Decreased leads to Increased, Thyroid-stimulating hormone (TSH) (adjacent)
- Increased, Thyroid-stimulating hormone (TSH) leads to Increase, Hypertrophy and proliferation (follicular cell) (adjacent)
- Increase, Hypertrophy and proliferation (follicular cell) leads to Increase, Hyperplasia (follicular cells) (adjacent)
- Increase, Hyperplasia (follicular cells) leads to Increase, Adenomas/carcinomas (follicular cell) (adjacent)

Taxa (evidence): Rattus norvegicus, Mus musculus
Sex: Male, Female

Evidence for chemical initiation (Thyroperoxidase, Inhibition):
There is a wealth of information on the inhibition of TPO by drugs such as MMI and PTU, as well as environmental xenobiotics. In the landmark paper on TH system disruption by environmental chemicals, Brucker-Davis (1998) identified environmental chemicals that depressed TH synthesis by inhibiting TPO. Hurley (1998) listed TPO as a major target for thyroid tumor inducing pesticides. More recent work has tested over 1000 chemicals using a high-throughput screening assay (Paul-Friedman et al., 2016).

References:
Dellarco, V. L., McGregor, D., Berry, S. C., Cohen, S. M., & Boobis, A. R. (2006). Thiazopyr and thyroid disruption: case study within the context of the 2006 IPCS Human Relevance Framework for analysis of a cancer mode of action. Crit Rev Toxicol, 36(10), 793-801. doi: 10.1080/10408440600975242
Hurley, P. M. (1998). Mode of carcinogenic action of pesticides inducing thyroid follicular cell tumors in rodents. Environ Health Perspect, 106(8), 437-445.
U.S. Environmental Protection Agency, R. A. F. (Mar. 1998). Assessment of Thyroid Follicular Cell Tumors. Washington, DC.